A lipid-related gene of Homo sapiens (LIPID MAPS Proteome Database).

Summary: The protein encoded by this gene is a member of the G-protein coupled receptor family 1 and has been shown to be a receptor for prostacyclin. Prostacyclin, the major product of cyclooxygenase in macrovascular endothelium, elicits a potent vasodilation and inhibition of platelet aggregation through binding to this receptor. [provided by RefSeq, Jul 2008]
Function: Receptor for prostacyclin (prostaglandin I2 or PGI2). The activity of this receptor is mediated by G(s) proteins which activate adenylate cyclase.
Ptm: Isoprenylation does not influence ligand binding but is required for efficient coupling to the effectors adenylyl cyclase and phospholipase C.
Ptm: Palmitoylation of either Cys-308 or Cys-311 is sufficient to maintain functional coupling to G(s) and signaling.
Similarity: Belongs to the G-protein coupled receptor 1 family.
Subcellular Location: Cell membrane; Multi-pass membrane protein.
Subunit: Interacts (non-isoprenylated C-terminus) with PDZK1.
KEGG pathways: Platelet activation; Vascular smooth muscle contraction
GO function: G-protein coupled receptor activity (IEA); guanyl-nucleotide exchange factor activity (TAS)
GO process: G-protein coupled receptor signaling pathway, coupled to cyclic nucleotide second messenger (TAS); adenylate cyclase-activating G-protein coupled receptor signaling pathway (IMP); blood coagulation (TAS); cell-cell signaling (TAS); negative regulation of platelet-derived growth factor receptor signaling pathway (ISS); negative regulation of smooth muscle cell proliferation (IDA); positive regulation of GTPase activity (TAS); positive regulation of cAMP biosynthetic process (IMP); positive regulation of cAMP-mediated signaling (IMP); response to lipopolysaccharide (IEA)
GO component: cytosol (IDA); integral component of plasma membrane (TAS); plasma membrane (IDA)
Domains: G protein-coupled receptor, rhodopsin-like; GPCR, rhodopsin-like, 7TM; Prostacyclin (prostanoid IP) receptor; Prostanoid receptor

Together, these records describe PTGIR, prostaglandin I2 (prostacyclin) receptor (IP) (Homo sapiens).